AMP biosynthesis via salvage pathway in Schizophyllum commune (Split gill fungus)

Class: Purine metabolism

Sub-pathway: AMP from adenosine
Step 1 of 1: Adenosine kinase, gene ADK, UniProt O93919, EC 2.7.1.20
  adenosine + ATP = AMP + ADP + H(+) [RHEA:20824]
  Cofactors: Mg(2+)
  Evidence for the pathway: by similarity
